Paired box protein Pax-4 (gene PAX4, UniProt O88436, HMDBP13580)

Organism: Rattus norvegicus
Specific function: Plays an important role in the differentiation and development of pancreatic islet beta cells. Transcriptional repressor that competes with PAX6 in binding to a common element in the glucagon, insulin and somatostatin promoters (By similarity).
Domains: Homeobox (PF00046), PAX (PF00292)

Associated metabolites
Glucagon

Pathways
Maturity onset diabetes of the young (map04950)

Gene Ontology
Biological process: positive regulation of cell differentiation; regulation of transcription from RNA polymerase II promoter; negative regulation of apoptotic process; regulation of cell differentiation; anatomical structure development; response to cAMP; pancreas development; cell differentiation; retina development in camera-type eye; response to drug; circadian rhythm; negative regulation of transcription, DNA-dependent; negative regulation of transcription from RNA polymerase II promoter
Cellular component: nucleus
Molecular function: RNA polymerase II core promoter proximal region sequence-specific DNA binding; double-stranded DNA binding; DNA binding; DNA-binding transcription repressor activity, RNA polymerase II-specific; sequence-specific double-stranded DNA binding; DNA-binding transcription factor activity, RNA polymerase II-specific

References
PMID 9675102, PMID 10601637